Schematic (simplified) representation of enzymatic and metabolite components of the liver methionine metabolic pathway, and the influence of ethanol consumption
Proteomics reveal a concerted upregulation of methionine metabolic pathway enzymes, and downregulation of carbonic anhydrase-III, in betaine supplemented ethanol-fed rats. Kusum K. Kharbanda, et al. Biochem Biophys Res Commun. 2009 Apr 17;381(4):523-527. PMC2670967, F2

Schematic (simplified) representation of enzymatic and metabolite components of the liver methionine metabolic pathway, and the influence of ethanol consumption. MAT requires ATP for the catalytic production of the methyl donor SAM from methionine. Methylation reactions that use SAM as a methyl donor produce the byproduct SAH. The metabolic ratio of SAM to SAH is modified by GNMT which utilises SAM in the catalytic conversion of glycine to sarcosine. Ethanol consumption results in a disruption in the activities and metabolite levels of methionine metabolic pathway components, and results in a lowering of hepatic SAM levels and an elevation of hepatic SAH levels. Collectively, these metabolite changes compromise methyltransferase activity from both reduced bioavailability of SAM and enzymatic inhibition by SAH. Inhibition of PIMT by this means, results in an elevation of cellular isoaspartate protein damage, which is generally detrimental to protein function. Elevated isoaspartate protein damage may also arise as a result of protein conformational changes induced directly from redox stress. Here we show that betaine supplementation to ethanol-fed rats can trigger the concerted upregulation of BHMT-1, MAT-1, and GNMT, which provide sequential SAM production, and a normalisation of the SAM:SAH ratio. SAH can be hydrolysed by SAH hydrolase (SAHH) resulting in a reversible equilibrium with adenosine and homocysteine. Completion of the cycle in reformation of methionine from homocysteine arises from either vitamin B12 dependent methionine synthase (MS) activity utilising methyl-tetrahydrofolate (THF), or from BHMT activity using betaine and producing dimethylglycine (DMG). Homocysteine can also be catabolised through the transsulfuration pathway catalysed by cystathionine β-synthase (CβS) using serine to form cystathionine. Cystathionine can be further processed via intermediates of cysteine, and then γ-glutamylcysteine, for production of reduced glutathione (GSH). Glutathione is the most prevalent cellular non-protein thiol critical for resisting cellular redox stress by its conjugation to electrophiles thereby forming glutathione disulphide (GSSG). GSSG can subsequently be reduced back to GSH by glutathione reductase. GSTs catalyse the conjugation of endogenous and exogenous electrophiles to glutathione. CA-III is linked to the methionine metabolic pathway via an active formation of two disulphide bonds with glutathione molecules, under conditions of a redox stress insult, with an estimate that CA-III could bind approximately 10% of the total liver glutathione pool if CA-III was completely S-glutathiolated . Acute or chronic ethanol consumption results in a reduction in hepatic glutathione levels, and herein we show that ethanol also depletes hepatic CA-III protein levels. Hence we hypothesise that their combined reduction may limit cellular ability to counter subsequent or sustained ethanol-induced redox stress; a component of ethanol-induced apoptotic cell death.

Possible Homo sapiens genes, matched automatically to the figure's text: MTHFR, BHMT, HLA-DRB1, GNMT
